CSTF2: innate immunity interactions
Curated in InnateDB. Organism: Homo sapiens.

- CSTF2 interacts with IKBKAP (physical association). two hybrid, PMID 16169070
- CSTF2 interacts with Stat3 (physical association). pull down, epithelial cell, embryonic kidney cell line, PMID 24013128